A human signalling or metabolic network element (an asterisk marks a variant)

Definition:
PML-RARA =| (CEBPE,BCL2A1)

Steps:
Step 1: PML-RARA (PML*) represses expression of (CEBPE,BCL2A1).

Variants:
5371v1 (PML-RARA)  PML-RARA fusion

Genes:
PML; promyelocytic leukemia (GeneID 5371)
CEBPE; CCAAT/enhancer binding protein epsilon (GeneID 1053)
BCL2A1; BCL2 related protein A1 (GeneID 597)

Name of this network: PML-RARA fusion to transcriptional repression
KEGG network element N00113, Homo sapiens
Type: Variant

Network maps:
Acute myeloid leukemia (nt06275)
Transcription (cancer) (nt06240)

Pathways:
Acute myeloid leukemia (hsa05221)

Diseases:
Acute myeloid leukemia (H00003)

References:
Jing Y. The PML-RARalpha fusion protein and targeted therapy for acute promyelocytic leukemia. Leuk Lymphoma 45:639-48 (2004) doi:10.1080/10428190310001609933
